Organism: Escherichia coli K-12 MG1655
Source: RegulonDB 14.5
Location: 391739-392901, reverse strand
Promoter sequences: the transcription start is the capital letter

Genes in order:
1. insE2 (b0373): IS3 element protein InsE
2. insEF2 (None): IS3 element transposase
3. insF2 (b0372): IS3 element protein InsF

Transcription units:
- insE2, insF2, insEF2. Weak evidence.

Operon: insE2F2EF2
